Increased all-trans retinoic acid concentration leads to Increased premature meiotic initiation in fetal male germ cells
Key event relationship 2527, AOP-Wiki
Upstream event: Increased all-trans retinoic acid concentration
Downstream event: Increased premature meiotic initiation in fetal male germ cells

Taxa (evidence): mouse (high), rat (moderate), human (low)
Life stages: Fetal (moderate)
Sex: Male (high)

Part of:
- Inhibition of CYP26B1 activity in fetal testis leading to reduced fertility (AOP 400)

Description:
Germs cells undergo meiotic cell division to produce haploid sperm or eggs from diploid gonocytes or oocytes, respectively. Meiotic entry occurs during fetal life in germ cells of ovaries but postnatally in germ cells of testes (Spiller et al, 2017). During late fetal life, germ cells in testes remain in a state of mitotic quiescence and it isn’t until prior to puberty that they initiate meiotic entry.
All-trans retinoic acid (atRA) is suggested to induce meiosis in both males and females at the appropriate life stages. atRA prompts germ cells of the developing ovary to initiate first round of meiosis during fetal life, whereas male germ cells in the developing testis is prevented from entering meiosis until puberty by the effective breakdown of atRA by CYP26 enzymes. In the absence of atRA, fetal male germ cells enter cell cycle quiescence (Spiller et al, 2017). If, however, atRA is ectopically expressed in the fetal testis, premature meiotic initiation is induced in fetal male germ cells, which ultimately disrupts gonocyte development.

Weight of evidence:
The majority of evidence for this KER is derived from rodent studies. Gonad explants are predominantly used for evidence supporting this KER in humans.
The overall strength of evidence will be evaluated upon further studies of relevant literature included from the literature search.

Biological plausibility:
In mammalian germ cells, expression of the pre-meiotic marker Stimulated by retinoic acid gene 8 (Stra8) is a critical factor for meiotic onset and progression (Baltus et al, 2006; Bowles et al, 2006; Feng et al, 2021; Koubova et al, 2014; Koubova et al, 2006). In male mice lacking Stra8, the germ cells fail to initiate meiosis at puberty (Anderson et al, 2008), which has also been shown to be the case in the fetal female (Baltus et al, 2006) underlining that Stra8 seems to be required for correct meiotic initiation in both sexes. Though the mechanistic details of the spatiotemporal regulation of Stra8 are yet unclear, robust evidence suggests that atRA is a main regulator of Stra8 expression (Griswold et al, 2012). Germ cells from embryos from pregnant vitamin A (the precursor of atRA) deficient rats fail to upregulate Stra8 and enter meiosis (Li & Clagett-Dame, 2009) and several functional atRA response elements have been identified within the Stra8 promoter (Feng et al, 2021).
In the fetal male, somatic expression of the cytochrome P450 (CYP) enzyme CYP26B1 ensures atRA degradation, thus avoiding initiation of meiosis (Bowles et al, 2018; Bowles et al, 2006; Koubova et al, 2006; Li et al, 2009; MacLean et al, 2007). However, if atRA is not cleared effectively, male germ cells will initiate expression of Stra8, and aberrantly enter meiosis (Bowles et al, 2006; Koubova et al, 2006).
Genetic deletion of Cyp26b1 in mice increases endogenous atRA levels in the fetal testis and the germ cells abnormally start to express Stra8 and enter meiosis (Bowles et al, 2006; MacLean et al, 2007). Exogenous atRA can stimulate male germ cells to induce Stra8 expression and meiosis in mouse testis explants (Bowles et al, 2006; Koubova et al, 2006; Trautmann et al, 2008).
This effect seems to be conserved in humans, though limited studies are available. A key difference, however, has been the observation that CYP26B1 is expressed at equal or even higher levels in the fetal ovary than in the fetal human testis (Childs et al, 2011; Jørgensen et al, 2012). This is in contrast to the sexually dimorphic expression patterns observed in fetal rodents. Lastly, in accordance with the above mentioned rodent studies, single cell suspension cultures of human fetal testes showed increased STRA8 expression in response to exogenous atRA, however, no effect was observed on the gene expression of meiosis markers SYCP3 and DMC1 (Childs et al, 2011).

Empirical evidence:
Animal models
Model | Relevant observations | Reference
Cyp26b1 knockout mice | Stra8 and Sycp3 are abnormally expressed in the embryonic testes of Cyp26b1 knockout mice, and this is followed by a loss of male germ cells | (MacLean et al, 2007)
Cyp26b1 knockout mice | Stra8 and Sycp3 are abnormally expressed in the embryonic testes of Cyp26b1 knockout mice | (Bowles et al, 2006)
In vitro/ex vivo
Study type | Species | Compound | Effect Dose | Duration | Results | Reference
Embryonic stem cells | Mouse | atRA | 100 nM | 4-10 d | Activates meiosis-related gene network | (Aoki & Takada, 2012)
Fetal testes in culture | Mouse | atRA | 1 µM | 48 h or 72 h | Ectopic expression of meiotic markers (Stra8, Sycp3, Dmc1) and decrease in pluripotency marker Oct4 | (Bowles et al, 2006)
Fetal testes in culture | Mouse | Ketoconazole (Cyp26 inhibitor) | 40 µM | 48 h or 72 h | Ectopic expression of meiotic markers (Stra8, Sycp3, Dmc1) and decrease in pluripotency marker Oct4 | (Bowles et al, 2006)
Fetal testes in culture | Mouse | BMS-194753 (RAR-α agonist) | 0.5 µM | 2 d | Ectopic Stra8 expression | (Koubova et al, 2006)
Fetal testes in culture | Mouse | BMS-213309 (RAR-β agonist) | 0.5 µM | 2 d | Ectopic Stra8 expression | (Koubova et al, 2006)
Fetal testes in culture | Mouse | BMS-270394 (RAR-γ agonist) | 0.5 µM | 2 d | Ectopic Stra8 expression | (Koubova et al, 2006)
Fetal testes in culture | Mouse | atRA | 0.7 µM | 2 d | Ectopic Stra8 expression | (Koubova et al, 2006)
Fetal testes in culture | Mouse | Ketoconazole (Cyp26 inhibitor) | 0.7 µM | 2 d | Ectopic Stra8 expression | (Koubova et al, 2006)
Fetal testes in culture | Mouse | R115866 (Cyp26 inhibitor) | 0.7 µM | 2 d | Ectopic Stra8 expression | (Koubova et al, 2006)
Fetal testes in culture | Rats | atRA | 1 µM and 0.031 µM | 2 or 3 d | Increased apoptosis of germ cells, reduction in total number of germ cells | (Livera et al, 2000a)
Culture of fetal testis single cell suspension | Human | atRA | 1 µM | 24 h | Increased STRA8 expression, but had no effect on DMC1 or SYCP3 expression | (Childs et al, 2011)

Uncertainties and inconsistencies:
Mouse deletion model for the atRA synthesis enzymes Aldh1a1, Aldh1a2 and Aldh1a3 showed decreased expression of Stra8 in double (Aldh1a2/3) and triple (Aldh1a1/2/3) knockouts, although ultimately germ cells were observed undergoing meiosis in these ovaries, suggesting redundant role for atRA (Chassot et al, 2020; Kumar et al, 2011). Similarly, transgenic mice lacking the three atRA nuclear receptors (RAR-a, -b, -g) showed reduced levels of Stra8, although ultimately germ cells were observed undergoing meiosis and were capable of producing live offspring (Vernet et al, 2020). Whether or not these models led to impaired fertility (such as sub-fertility) has not been elucidated and the size of their oocyte pools were not determined.
Gain of function mouse ovary models for CYP26A1 and CYP26B1 shows that CYP26B1 can prevent oocytes from entering meiosis (as in, failure to induce Stra8 expression), whereas CYP26A1 does not have the same effect despite being a potent atRA degrading enzyme. This suggests that factor(s) in addition to atRA are required for meiosis induction (Bellutti et al, 2019).

Quantitative understanding:
There is a very limited quantitative understanding of this KER other than the knowledge that when germ cells, from either testis or ovary, are cultured in the presence of atRA, at concentrations as low as 10nM, Stra8 expression is rapidly induced (Spiller & Bowles, 2019).

Response-response relationship:
In vitro and ex vivo, it has been conclusively shown that low levels of exogenous atRA can induce germ cells to enter meiosis in mice (Bowles et al, 2006) and rats (Livera et al, 2000b) and, similarly, that it is necessary to achieve meiosis in in-vitro-derived oocytes via PGCLCs (Miyauchi et al, 2017). Yet, its exact role in vivo is debated.
Whilst the relative levels of endogenous atRA produced by the ovary (for any species) remains unknown, similarly, the quantitative relationship between atRA levels and induction of meiosis also remains unclear. As such, the quantitative understanding of how much atRA needs to be reduced to prevent germ cells from entering meiosis in vivo is rated low.

References:
Anderson EL, Baltus AE, Roepers-Gajadien HL, Hassold TJ, de Rooij DG, van Pelt AMM, Page DC (2008) Stra8 and its inducer, retinoic acid, regulate meiotic initiation in both spermatogenesis and oogenesis in mice. Proc Natl Acad Sci U S A 105: 14976-14980
Aoki T, Takada T (2012) Bisphenol A modulates germ cell differentiation and retinoic acid signaling in mouse ES cells. Reprod Toxicol 34: 463-470
Baltus AE, Menke DB, Hu YC, Goodheart ML, Carpenter AE, de Rooij DG, Page DC (2006) In germ cells of mouse embryonic ovaries, the decision to enter meiosis precedes premeiotic DNA replication. Nat Genet 38: 1430-1434
Bellutti L, Abby E, Tourpin S, Messiaen S, Moison D, Trautmann E, Guerquin MJ, Rouiller-Fabre V, Habert R, Livera G (2019) Divergent Roles of CYP26B1 and Endogenous Retinoic Acid in Mouse Fetal Gonads. Biomolecules 9: 536
Bowles J, Feng CW, Inseson J, Miles K, Spiller CM, Harley VR, Sinclair AH, Koopman P (2018) Retinoic Acid Antagonizes Testis Development in Mice. Cell Rep 24: 1330-1341
Bowles J, Knight D, Smith C, Wilhelm D, Richman J, Mamiya S, Yashiro K, Chawengsaksophak K, Wilson MJ, Rossant J, Hamada H, Koopman P (2006) Retinoid signaling determines germ cell fate in mice. Science 312: 596-600
Chassot AA, Le Rolle M, Jolivet G, Stevant I, Guigonis JM, Da Silva F, Nef S, Pailhoux E, Schedl A, Ghyselinck NB, Chaboissier MC (2020) Retinoic acid synthesis by ALDH1A proteins is dispensable for meiosis initiation in the mouse fetal ovary. Sci Adv 6: eaaz1261
Childs AJ, Cowan G, Kinnell HL, Anderson RA, Saunders PTK (2011) Retinoic Acid signalling and the control of meiotic entry in the human fetal gonad. PLoS One 6: e20249
Feng CW, Burnet G, Spiller CM, Cheung FKM, Chawengsaksophak K, Koopman P, Bowles J (2021) Identification of regulatory elements required for Stra8 expression in fetal ovarian germ cells of the mouse. Development 148: dev194977
Griswold MD, Hogarth CA, Bowles J, Koopman P (2012) Initiating meiosis: the case for retinoic acid. Biol Reprod 86: 35
Jørgensen A, Nielsen JE, Blomberg Jensen M, Græm N, Rajpert-De Meyts E (2012) Analysis of meiosis regulators in human gonads: a sexually dimorphic spatio-temporal expression pattern suggests involvement of DMRT1 in meiotic entry. Mol Hum Reprod 18: 523-534
Koubova J, Hu YC, Bhattacharyya T, Soh YQS, Gill ME, Goodheart ML, Hogarth CA, Griswold MD, Page DC (2014) Retinoic acid activates two pathways required for meiosis in mice. PLoS Genet 10: e1004541
Koubova J, Menke DB, Zhou Q, Capel B, Griswold MD, Page DC (2006) Retinoic acid regulates sex-specific timing of meiotic initiation in mice. Proc Natl Acad Sci U S A 103: 2474-2479
Kumar S, Chatzi C, Brade T, Cunningham TJ, Zhao X, Duester G (2011) Sex-specific timing of meiotic initiation is regulated by Cyp26b1 independent of retinoic acid signalling. Nat Commun 2: 151
Li H, Clagett-Dame M (2009) Vitamin A deficiency blocks the initiation of meiosis of germ cells in the developing rat ovary in vivo Biol Reprod 81: 996-1001
Li H, MacLean G, Cameron D, Clagett-Dame M, Petkovich M (2009) Cyp26b1 expression in murine Sertoli cells is required to maintain male germ cells in an undifferentiated state during embryogenesis. PLoS One 4: e7501
Livera G, Rouiller-Fabre V, Durand P, Habert R (2000a) Multiple effects of retinoids on the development of Sertoli, germ, and Leydig cells of fetal and neonatal rat testis in culture. Biol Reprod 62: 1303-1314
Livera G, Rouiller-Fabre V, Valla J, Habert R (2000b) Effects of retinoids on the meiosis in the fetal rat ovary in culture. Mol Cell Endocrinol 165: 225-231
MacLean G, Li H, Metzger D, Chambon P, Petkovich M (2007) Apoptotic extinction of germ cells in testes of Cyp26b1 knockout mice. Endocrinology 148: 4560-4567
Miyauchi H, Ohta H, Nagaoka S, Nakaki F, Sasaki K, Hayashi K, Yabuta Y, Nakamura T, Yamamoto T, Saitou M (2017) Bone morphogenetic protein and retinoic acid synergistically specify female germ-cell fate in mice. EMBO J 36: 3100-3119
Spiller C, Bowles J (2019) Sexually dimorphic germ cell identity in mammals. Curr Top Dev Biol 134: 252-288
Spiller C, Koopman P, Bowles J (2017) Sex Determination in the Mammalian Germline. Annu Rev Genet 51: 265-285
Trautmann E, Guerquin MJ, Duquenne C, Lahaye JB, Habert R, Livera G (2008) Retinoic acid prevents germ cell mitotic arrest in mouse fetal testes. Cell Cycle 7: 656-664
Vernet N, Condrea D, Mayere C, Féret B, Klopfenstein M, Magnant W, Alunni V, Teletin M, Souali-Crespo S, Nef S, Mark M, Ghyselinck NB (2020) Meiosis occurs normally in the fetal ovary of mice lacking all retinoic acid receptors. Sci Adv 6: eaaz1139